# References for The Synuclein (Synuclein) Family (TC 1.C.77)

Angelova, P.R., M.H. Ludtmann, M.H. Horrocks, A. Negoda, N. Cremades, D. Klenerman, C.M. Dobson, N.W. Wood, E.V. Pavlov, S. Gandhi, and A.Y. Abramov. (2016). Ca2+ is a key factor in α-synuclein-induced neurotoxicity. J Cell Sci 129: 1792-1801.
Caughey, B. and P.T. Lansbury. (2003). Protofibrils, pores, fibrils, and neurodegeneration: separating the responsible protein aggregates from the innocent bystanders. Annu. Rev. Neurosci. 26: 267-298.
Di Pasquale, E., J. Fantini, H. Chahinian, M. Maresca, N. Taïeb, and N. Yahi. (2010). Altered ion channel formation by the Parkinson's-disease-linked E46K mutant of α-synuclein is corrected by GM3 but not by GM1 gangliosides. J. Mol. Biol. 397: 202-218.
Fredenburg, R.A., C. Rospigliosi, R.K. Meray, J.C. Kessler, H.A. Lashuel, D. Eliezer, and P.T. Lansbury. (2007). The Impact of the E46K mutation on the properties of α-synuclein in its monomeric and oligomeric states. Biochemistry 46: 7107-7118.
Gurnev, P.A., T.L. Yap, C.M. Pfefferkorn, T.K. Rostovtseva, A.M. Berezhkovskii, J.C. Lee, V.A. Parsegian, and S.M. Bezrukov. (2014). Alpha-synuclein lipid-dependent membrane binding and translocation through the α-hemolysin channel. Biophys. J. 106: 556-565.
Hoogerheide, D.P., P.A. Gurnev, T.K. Rostovtseva, and S.M. Bezrukov. (2021). Voltage-activated complexation of α-synuclein with three diverse β-barrel channels: VDAC, MspA, and α-hemolysin. Proteomics e2100060. [Epub: Ahead of Print]
Liu, C., L. Qu, and C. Shou. (2016). Role and Characterization of Synuclein-γ Unconventional Protein Secretion in Cancer Cells. Methods Mol Biol 1459: 215-227.
Rizzi, S., C. Schwarzer, L. Kremser, H.H. Lindner, and H.G. Knaus. (2015). Identification of potential novel interaction partners of the sodium-activated potassium channels Slick and Slack in mouse brain. Biochem Biophys Rep 4: 291-298.
Rochet, J.C., T.F. Outeiro, K.A. Conway, T.T. Ding, M.J. Volles, H.A. Lashuel, R.M. Bieganski, S.L. Lindquist, and P.T. Lansbury. (2004). Interactions among α-synuclein, dopamine, and biomembranes: some clues for understanding neurodegeneration in Parkinson's disease. J. Mol. Neurosci. 23: 23-34.
Rostovtseva, T.K., S.M. Bezrukov, and D.P. Hoogerheide. (2021). Regulation of Mitochondrial Respiration by VDAC Is Enhanced by Membrane-Bound Inhibitors with Disordered Polyanionic C-Terminal Domains. Int J Mol Sci 22:.
Schmidt, F., J. Levin, F. Kamp, H. Kretzschmar, A. Giese, and K. Bötzel. (2012). Single-Channel Electrophysiology Reveals a Distinct and Uniform Pore Complex Formed by α-Synuclein Oligomers in Lipid Membranes. PLoS One 7: e42545.
Torpey, J., J. Madine, A. Wood, and L.Y. Lian. (2020). Cyclophilin D binds to the acidic C-terminus region of α-Synuclein and affects its aggregation characteristics. Sci Rep 10: 10159.
Urrea, L., I. Ferrer, R. Gavín, and J.A. Del Río. (2017). The cellular prion protein (PrPC) as neuronal receptor for α-synuclein. Prion 11: 226-233.
Vamvaca, K., M.J. Volles, and P.T. Lansbury, Jr. (2009). The first N-terminal amino acids of α-synuclein are essential for α-helical structure formation in vitro and membrane binding in yeast. J. Mol. Biol. 389: 413-424.
Waxman, E.A. and B.I. Giasson. (2009). Molecular mechanisms of α-synuclein neurodegeneration. Biochim. Biophys. Acta. 1792: 616-624.
Wilson, C.A., D.D. Murphy, B.I. Giasson, B. Zhang, J.Q. Trojanowski, and V.M. Lee. (2004). Degradative organelles containing mislocalized α-and β-synuclein proliferate in presenilin-1 null neurons. J. Cell Biol. 165: 335-346.
Yang, J.H. and E.S. Choe. (2014). Protein kinase G regulates β-synuclein in response to repeated exposure to cocaine in the rat dorsal striatum in a Ca²⁺-dependent manner. Neurosci Lett 582: 6-11.
Zakharov, S.D., J.D. Hulleman, E.A. Dutseva, Y.N. Antonenko, J.C. Rochet, and W.A. Cramer. (2007). Helical α- synuclein forms highly conductive ion channels. Biochemistry 46: 14369-14379.